Reaction: 1,2-Diacyl-sn-glycerol(16:1(9Z)/20:4(5Z,8Z,11Z,14Z)) (MNXM1091528) + Phosphatidylethanolamine (dihexadec-9enoyl, n-C16:1) (MNXM739592) = Triacylglycerol (16:1(9Z)/20:4(5Z,8Z,11Z,14Z)/16:1(9Z)) (MNXM1094200) + a 1-acyl-sn-glycero-3-phosphoethanolamine (n-C16:1) (MNXM6601)
Not balanced or not checked.
Compounds:
- 1,2-Diacyl-sn-glycerol(16:1(9Z)/20:4(5Z,8Z,11Z,14Z)) (MNXM1091528; biggM:12dgr1619Z204n6)
- Phosphatidylethanolamine (dihexadec-9enoyl, n-C16:1) (MNXM739592; biggM:pe161), C37H70NO8P, charge 0, SMILES CCCCCCC=CCCCCCCCC(=O)OCC(COP(=O)([O-])OCC[NH3+])OC(=O)CCCCCCCC=CCCCCCC
- Triacylglycerol (16:1(9Z)/20:4(5Z,8Z,11Z,14Z)/16:1(9Z)) (MNXM1094200; biggM:tag1619Z204n61619Z)
- a 1-acyl-sn-glycero-3-phosphoethanolamine (n-C16:1) (MNXM6601; metacycM:CPD0-2151), C21H42NO7P, charge 0, SMILES CCCCCCCCC=CCCCCCC(=O)OC[C@@H](O)COP(=O)([O-])OCC[NH3+]

The same reaction in each source database:
- BiGG: 1-Acyl-sn-glycero-3-phosphoethanolamine (n-C16:1) + Triacylglycerol (16:1(9Z)/20:4(5Z,8Z,11Z,14Z)/16:1(9Z)) = Phosphatidylethanolamine (dihexadec-9enoyl, n-C16:1) + 1,2-Diacyl-sn-glycerol(16:1(9Z)/20:4(5Z,8Z,11Z,14Z))

Names: Phospholipid: diacylglycerol acyltransferase (16:1(9Z)/20:4(5Z,8Z,11Z,14Z)/16:1(9Z))

Source identifiers: BiGG PLDAGAT_HDE_ARA_HDE_PE_11_c
MetaNetX MNXR161205
